Organism: Mus musculus

Ligands in cell-cell communication lists:
Adgre5 (Adhesion G protein-coupled receptor E5): listed by Baccin 2020, ConnectomeDB2025; most lists have ligand and receptor the other way round; inferred from the human pair; membrane ligand; curators' verdict: correct; PMID 17449467, 23447688
C3 (Complement C3): listed by CellTalkDB; PMID 15536079
Cd14 (Monocyte differentiation antigen CD14): listed by CellTalkDB; PMID 10219599
Cr1l (Complement component receptor 1-like protein): listed by Baccin 2020; membrane ligand; curators' verdict: incorrect

Receptor: Cd55
Protein name: Complement decay-accelerating factor, GPI-anchored